iSbBS512_1146: Benzoate degradation
Organism: Shigella boydii CDC 3083-94
1 reaction and 1 gene.

reaction | equation | compartment | EC | gene rule | PMID
3-oxoadipyl-CoA thiolase | CoA + 3-Oxoadipyl-CoA → Acetyl-CoA + Succinyl-CoA | cytosol | 2.3.1.16, 2.3.1.174 | SbBS512_E3016 | -